MNXR144962: glycine dehydrogenase (aminomethyl-transferring)

Reaction: CO2 + S-Aminomethyldihydrolipoylprotein = glycine + Lipoylprotein
Not balanced or not checked.
EC numbers: 1.4.4.2 (glycine dehydrogenase (aminomethyl-transferring))

The same reaction in each source database:
- SABIO-RK 3223: Glycine + Lipoylprotein = CO2 + S-Aminomethyldihydrolipoylprotein
